Candidate Homo sapiens genes, from OCR of the figure and alias matching: LPAR1, LPAR2, LPAR3, LPAR5, LPAR4, LPAR6, GNAO1, GNAI1, GNAI2, GNAI3, GNAT1, GNAT2, GNAT3, GNAZ, GNAS, GNAL, GNAQ, GNA11, GNA14, GNA15, GNA12, GNA13, PLA2G2A, PLA2G10, LPA, ENPP2, PCSK7, ABCC6, FOXC1, PAK3, DECR1, MAPK1, MAPK3, MAPK11, MAPK12, MAPK13, MAPK14, MAPK8, MAPK9, MAPK10, PLA2G4A, KAT5, LOX, COX8A, CPOX, COX5A, COX5B, COX6C, COX7C, COX4I1, COX4I2, COX6A1, COX6A2, COX6B1, COX6B2, COX7A1, COX7A2, COX7B, COX7B2, COX8C, NFKB1, RELA, SYT1, GORASP1, WNK1, ERG, FOS, IL2RA, PSMD12, FSCN1, TNFRSF1A, PIK3R3, PMPCA, H3P44

Caption: Role of lysophospholipids in metabolic pathways. Cell injury leads to activation of cPLA2 and NF-kB pathway and transcriptional increase in sPLA2. Activation of sPLA2 and cPLA2 result in the release of ARA and lysophosphatidylcholine (LPC). LPC is converted to lysophosphatidic acid (LPA) via the extracellular autotaxin. LPA interacts with G-protein receptors to regulate cell metabolism. Abbreviations: 4-hydroxynonenal (4-HNE), nuclear factor kappa-light-chain-enhancer of activated B cells (NF-kB), reactive oxygen species (ROS), mitogen-activated protein kinases (MAPK).
Paper: Dynamic Role of Phospholipases A2 in Health and Diseases in the Central Nervous System. Grace Y. Sun, et al. Cells. 2021 Nov;10(11):2963. PMC8616333, F3
Pathway figure: Dynamic Role of Phospholipases A2 in Health and Diseases in the Central Nervous System
